Reaction: UDPglucose + 6-C-Glucosyl-2-hydroxynaringenin <-> UDP + 6,8-Di-C-glucosyl-2-hydroxynaringenin (SABIO-RK)

Fortunella crassifolia: 2-hydroxyflavanone C-glucosyltransferase (EC 2.4.1.360), UGT708G1 (A0A224AM54). Source: C-Glycosyltransferases catalyzing the formation of di-C-glucosyl flavonoids in citrus plants (PMID 28370711).
  - UDPglucose + 6-C-Glucosyl-2-hydroxynaringenin => UDP + 6,8-Di-C-glucosyl-2-hydroxynaringenin